Osteoclasts
Organism: Homo sapiens
Source: UniProt tissue, tissue

Members (7):
GPR55, IGSF23, LBR, LPXN, OSTF1, SMN1, TCTA